Pathway figure: Characterization of the Complete Uric Acid Degradation Pathway in the Fungal Pathogen Cryptococcus neoformans
Paper: Characterization of the Complete Uric Acid Degradation Pathway in the Fungal Pathogen Cryptococcus neoformans . I. Russel Lee, et al. PLoS One. 2013;8(5):e64292. PMC3646786, F2

Caption: While the metabolic pathway of purine degradation is present in bacteria, fungi, plants and animals, there is hidden complexity between species. In addition to species in which only part of the pathway is present, these variations include at least three examples of convergent evolution (conversion of xanthine to uric acid, allantoin to allantoate, and urea to ammonia), offshoots of the pathway that are only present in some species (allantoin racemase, ureidoglycine production and hydrolysis) as well as points at which spontaneous conversion occur without the need for enzyme activity (dashed arrows). Steps predicted to be absent from C. neoformans are opaque.
